L-threonine degradation V

Organisms with evidence: Homo sapiens, Escherichia coli str. K-12 substr. MG1655
Source: MetaCyc
The source copy stores no step order; order and directions below are inferred from shared metabolites.

Identifier: PWY66-428
Pathway class: L-threonine Degradation
Expected taxonomic range: Mammalia

Steps:
1. L-threonine => 2-oxobutanoate + ammonium (EC 4.3.1.19; THREDEHYD-RXN)
   enzyme: L-threonine deaminase [Homo sapiens], encoded by SDS (P20132); cofactors: pyridoxal 5'-phosphate
   enzyme: L-threonine ammonia-lyase [Homo sapiens], encoded by SDSL (Q96GA7); cofactors: pyridoxal 5'-phosphate
   enzyme: L-threonine deaminase [Escherichia coli], encoded by tdcB (b3117), ilvA (b3772); located in cytosol
2. 2-oxobutanoate + coenzyme A + NAD+ => propanoyl-CoA + CO2 + NADH (EC 1.2.1.25; RXN-7790)
   enzyme: 2-oxobutanoate dehydrogenase [Homo sapiens], encoded by BCKDHB (P21953) + BCKDHA (P12694) + DBT (P11182) + DLD (P09622)

Genes (8): SDS, SDSL, tdcB, ilvA, BCKDHB, BCKDHA, DBT, DLD
